lipid homeostasis enabled by pparg Drer
Organism: Danio rerio
Type: Gene Ontology causal activity model
Gene products: pparg

Activities:
1. activity of pparg [mutant phenotype: PMID 35427795]
   is causally upstream of or within lipid homeostasis [mutant phenotype: PMID 35427795]